# HrcA regulon

Organism: Granulibacter bethesdensis CGDNIH1
Source: RegPrecise 3
Regulator type: Transcription factor
Regulation mode: repressor
Size: 2 genes in 1 operons
Method: comparative genomics reconstruction; positions are relative to the first gene's start codon

Regulated operons:
Operon groS-groL
  Site: CTGGCACTCCCCGCATGGGAGTGCTAA at -69 (score 7.3)
  groS (GbCGDNIH1_2181): Heat shock protein 60 family co-chaperone GroES
  groL (GbCGDNIH1_2180): Heat shock protein 60 family chaperone GroEL

Biological process: Heat shock response
Effector: Heat shock
Regulator family: HrcA
Regulator locus tag: GbCGDNIH1_0024
Regulog: HrcA - Rhodospirillales
